# CABIN1
Organism: Homo sapiens
Identifier: Q9Y6J0
Protein name: Calcineurin-binding protein cabin-1

Regulation collected from pathway and interaction resources:
1. CAPN1 (Calpain-1 catalytic subunit) inhibits CABIN1 [ACSN, CA1, Cui2007, Wang; PMID 12114545, 16129881, 17593948, 20514436, 21266584, 21670566]
2. CAPN2 (Calpain-2 catalytic subunit) activates CABIN1 [ACSN, Cui2007, Wang; PMID 12114545, 16129881, 17593948, 20514436, 21266584, 21670566]
3. ATM (Serine-protein kinase ATM) acts on CABIN1 [SPIKE; PMID 17525332]
4. MYC (Myc proto-oncogene protein) inhibits CABIN1 [SPIKE; PMID 17093053]
5. Signalling regulators without a cited paper, each inhibits CABIN1: CAMK2B [Wang]; KRIT1 [Cui2007, Wang]
6. Signalling regulators without a cited paper, each acts on CABIN1: CAMK4 [PhosphoPoint]
7. Signalling regulators without a cited paper, each activates CABIN1: PPP3R2 [Cui2007, Wang]; PRKCA, PRKCB, PRKCD, PRKCE, PRKCG, PRKCH, PRKCQ [Wang]
8. AR (Androgen receptor) regulates transcription of CABIN1 [HTRIdb; PMID 20610535]
9. NR3C2 (Mineralocorticoid receptor) represses transcription of CABIN1 [TRRUST, DoRothEA confidence D; PMID 22345406]
10. Binding partners, no direction known: MEF2B [BioGRID, HINT, HPRD, InnateDB, IntAct, Lit-BM-17; PMID 23974956, 10531067, 12700764, 33961781]; MEF2D [Cui2007, HINT, HPRD, Wang; PMID 10531067, 15902271]; PPP3CB [HPRD, NetPath, SPIKE, Wang; PMID 11714752, 9655484]

Intercellular roles and location: intracellular
NetPath pathways: T Cell Receptor (TCR)